ENO2 (SGD:S000001217)
Organism: Saccharomyces cerevisiae S288C
Type: Gene Ontology causal activity model

Annotated activities:
- ENO2 has melatonin binding [direct assay: PMID 31708896]
- ENO2 acts in regulation of vacuole fusion, non-autophagic [direct assay: PMID 16565073]
- ENO2 acts in glycolytic process [mutant phenotype: PMID 6282834]
- ENO2 has phosphopyruvate hydratase activity [mutant phenotype: PMID 6282834]
Other statements:
- ENO2 (located in cytoplasmic side of plasma membrane) [direct assay: PMID 16544286]
- ENO2 (located in cytosol) [high throughput direct assay: PMID 26928762]
- ENO2 (located in fungal-type vacuole) [direct assay: PMID 16565073]
- ENO2 (located in mitochondrion) [high throughput direct assay: PMID 24769239]
- ENO2 (located in plasma membrane) [high throughput direct assay: PMID 16622836]
- ENO2 (part of phosphopyruvate hydratase complex) [direct assay: PMID 6282834]